Hydroxylamine
Homo sapiens, Comparative Toxicogenomics Database, MeSH D019811

Interactions in context:
- CYB5A protein results in increased reduction of Hydroxylamine (PMID 21447608)
- CYB5R3 protein results in increased reduction of Hydroxylamine (PMID 21447608)
- CYP2S1 protein results in increased reduction of Hydroxylamine (PMID 22734839)
- [CYP2S1 protein results in increased reduction of Hydroxylamine] which results in increased chemical synthesis of 2-(4-amino-3-methylphenyl)-5-fluorobenzothiazole (PMID 22734839)
- [CYP2W1 protein results in increased oxidation of 2-(4-amino-3-methylphenyl)-5-fluorobenzothiazole] which results in increased chemical synthesis of Hydroxylamine (PMID 22734839)
